3-Fluorocatechol (cpd15176) in ModelSEED biochemistry

formula C6H5FO2, charge 0, mass 128.0; SMILES Oc1cccc(F)c1O; InChIKey DXOSJQLIRGXWCF-UHFFFAOYSA-N

KEGG C16472; MetaCyc CPD-10613

Formed in:
- NAD + 3-Fluorocyclohexadiene-cis,cis-1,2-diol-1-carboxylate <=> NADH + CO2 + 3-Fluorocatechol (rxn07899, EC 1.3.1.25)
- 6-Fluorocyclohexadiene-cis,cis-1,2-diol-1-carboxylate => ADP + 3-Fluorocatechol (rxn31728, EC 1.3.1.-)
Consumed in:
- O2 + 3-Fluorocatechol => 2 H+ + 2-Fluoro-cis,cis-muconate (rxn07902, EC 1.13.11.1)
- 3-Fluorocatechol => 6-Fluorocyclohexadiene-cis,cis-1,2-diol-1-carboxylate (rxn07911, EC 1.3.1.-)